H3C13 (Homo sapiens): relations recorded in PhosphoSitePlus

H3C13 has its phosphorylation controlled by AKT1 [PMID 20860994, 23186163, 24522204, 24719451, 25814448].